Type: protein family
Organism: Homo sapiens

Targets:
[this protein family] is a component of Cohesin complex (complex). PMID 28430577

Regulator: STAG
Identifier: SIGNOR-PF52
Members: STAG2, STAG1, STAG3